Left side:
- 2-nitrobutanedioate: CHEBI:180682; formula C4H3NO6, charge -2; SMILES O=C([O-])C[C@@H](C(=O)[O-])[N+](=O)[O-]
- H(+) [hydron]: CHEBI:15378; formula H, charge 1; SMILES [H+]
Right side:
- 3-nitropropanoate: CHEBI:59899; formula C3H4NO4, charge -1; SMILES O=C([O-])CC[N+](=O)[O-]
- CO2 [carbon dioxide]: CHEBI:16526; formula CO2, charge 0; SMILES O=C=O
Reaction SMILES (left to right): O=C([O-])C[C@@H](C(=O)[O-])[N+](=O)[O-].[H+]>>O=C([O-])CC[N+](=O)[O-].O=C=O
Status: approved, chemically balanced.

Literature: PMID:38588324

These participants make up RHEA:81391: 2-nitrobutanedioate + H(+) = 3-nitropropanoate + CO2
Comment: This reaction can occur spontaneously.
